Regulon: sigA regulon
Organism: Corynebacterium glutamicum ATCC 13032
Source: Abasy Atlas (part 1 of 3)
Regulator gene: cg2092

Activated targets (2075):
- pafA (cg1688), proteasome component: strong evidence
- cg2149, cobalt subfamily permease: strong evidence
- cg2148, ABC transporter ATP-binding protein: strong evidence
- cg2147: strong evidence
- cg2146, hypothetical protein: strong evidence
- cg2145, hypothetical protein: strong evidence
- crtR (cg0725), MarR family transcriptional regulator: strong evidence
- dnaJ2 (cg3098), molecular chaperone DnaJ: strong evidence
- pknB (cg0057), serine/threonine kinase: strong evidence
- cg2036, hypothetical protein: strong evidence
- cg2034, hypothetical protein: strong evidence
- cmk (cg1616), cytidylate kinase: strong evidence
- cg2030, hypothetical protein: strong evidence
- cg2529, trehalose synthase (maltose alpha-D-glucosyltransferase): strong evidence
- cg1906: strong evidence
- cg3032: strong evidence
- cg3033: strong evidence
- cg3035, acetyltransferase: strong evidence
- cg3036, exodeoxyribonuclease III: strong evidence
- cg3037, cardiolipin synthetase: strong evidence
- cg2521, long-chain fatty acid COA ligase: strong evidence
- cg3039: strong evidence
- cg2523, 4-alpha-glucanotransferase: strong evidence
- cg1904, hypothetical protein: strong evidence
- cg2527, peptidyl-dipeptidase A protein: strong evidence
- cg2526: strong evidence
- cg1905, hypothetical protein: strong evidence
- cg1270, hypothetical protein: strong evidence
- cg1951, transposase: strong evidence
- cg1421: strong evidence
- cg1423: strong evidence
- cg1426, glutathione S-transferase: strong evidence
- cg1429, hypothetical protein: strong evidence
- kup (cg0817), K+ potassium transporter: strong evidence
- cg2457: strong evidence
- cg2451, hypothetical protein: strong evidence
- cg2453: strong evidence
- cg2452, galactokinase: strong evidence
- cg2459, protein-tyrosine-phosphatase: strong evidence
- cg2458, HAD family phosphatase: strong evidence
- cg2859, hypothetical protein: strong evidence
- cg2851: strong evidence
- cg2850, hypothetical protein: strong evidence
- cg2853, hypothetical protein: strong evidence
- cg2852, glycine cleavage system protein T: strong evidence
- cg2856, phosphoribosylaminoimidazole synthetase: strong evidence
- gltX (cg1463), glutamyl-tRNA synthetase: strong evidence
- cg1398, hypothetical protein: strong evidence
- cg1393, acetyltransferase: strong evidence
- cg1392, Cro/CI family transcriptional regulator: strong evidence
- cg1396, hypothetical protein: strong evidence
- cg1394, spermidine synthase: strong evidence
- gpsA (cg1492), NAD(P)H-dependent glycerol-3-phosphate dehydrogenase: strong evidence
- cg1559, hypothetical protein: strong evidence
- cg1888: strong evidence
- gltA (cg0949), type II citrate synthase: strong evidence
- cg1556, hypothetical protein: strong evidence
- cg1551, universal stress protein UspA-like nucleotide-binding protein: strong evidence
- cg1550, excinuclease ABC subunit B: strong evidence
- cg1553, nucleoside-diphosphate-sugar epimerase: strong evidence
- sugR (cg2115), transcriptional regulators of sugar metabolism, DeoR family: strong evidence
- cg1375, thioredoxin: strong evidence
- cg1374: strong evidence
- cg1373, glyoxalase/bleomycin resistance protein/dioxygenase: strong evidence
- cg1372, hypothetical protein: strong evidence
- clgR (cg2152), transcriptional regulator: strong evidence
- cg1087: strong evidence
- cg1086: strong evidence
- cg1085: strong evidence
- cg1082, hypothetical protein: strong evidence
- cg1081: strong evidence
- cg1080: strong evidence
- cg1089, ABC-type multidrug/protein/lipid transport system, ATPase component: strong evidence
- cg1088: strong evidence
- cg1778, glucose-6-phosphate 1-dehydrogenase: strong evidence
- cg1771, NADPH:quinone reductase, zeta-crystallin: strong evidence
- cg0840: strong evidence
- cg1774, transketolase: strong evidence
- cg3318, hypothetical protein: strong evidence
- lpqB (cg0865), lipoprotein LpqB: strong evidence
- disA (cg2951), DNA integrity scanning protein DisA: strong evidence
- uppP (cg1710), undecaprenyl pyrophosphate phosphatase: strong evidence
- cg1173, plasmid maintenance system antidote protein: strong evidence
- cg1172: strong evidence
- cg1171, GTP-dependent nucleic acid-binding protein EngD: strong evidence
- era (cg2510), GTP-binding protein Era: strong evidence
- cg1174, ornithine carbamoyltransferase: strong evidence
- cg1179: strong evidence
- cgtR6 (cg3061), two component response regulator: strong evidence
- mnmA (cg1397), tRNA-specific 2-thiouridylase MnmA: strong evidence
- gatA (cg1404), aspartyl/glutamyl-tRNA amidotransferase subunit A: strong evidence
- gatB (cg1420), aspartyl/glutamyl-tRNA amidotransferase subunit B: strong evidence
- gatC (cg1403), aspartyl/glutamyl-tRNA amidotransferase subunit C: strong evidence
- cg0178, ATP-dependent RNA helicase: strong evidence
- cg0171, hypothetical protein: strong evidence
- cg0173, hypothetical protein: strong evidence
- cg0175: strong evidence
- cg0176: strong evidence
- cg0177: strong evidence
- cg1753, ABC transporter ATPase: strong evidence
- cg0282, hypothetical protein: strong evidence
- cg0283: strong evidence
- cg0280: strong evidence
- cg0281: strong evidence
- cg0286: strong evidence
- cg0284, RND superfamily drug efflux protein: strong evidence
- cg0285, tRNA-guanine transglycosylase: strong evidence
- cg0772: strong evidence
- cg0773: strong evidence
- cg0770: strong evidence
- argC (cg1580), N-acetyl-gamma-glutamyl-phosphate reductase: strong evidence
- cg0774, membrane protein: strong evidence
- cg0775: strong evidence
- cg0778, ABC-type cobalamin/Fe3+-siderophores transport system, permease component: strong evidence
- clpP2 (cg2645), ATP-dependent Clp protease proteolytic subunit: strong evidence
- clpP1 (cg2644), ATP-dependent Clp protease proteolytic subunit: strong evidence
- cg0918, hypothetical protein: strong evidence
- cg1158, hypothetical protein: strong evidence
- cg0911: strong evidence
- cg0914, cell division ATP-binding protein: strong evidence
- cg0915, cell division protein: strong evidence
- cg2739, major facilitator superfamily permease: strong evidence
- cg2734, nicotinamidase/ pyrazinamidase: strong evidence
- cg2735, hypothetical protein: strong evidence
- cg2736, bacterioferritin comigratory oxidoreductase: strong evidence
- cg2737: strong evidence
- cg3157, hypothetical protein: strong evidence
- cg3153, hypothetical protein: strong evidence
- cg3159, hypothetical protein: strong evidence
- cg0591: strong evidence
- cg0352, hypothetical protein: strong evidence
- cg0353, endonuclease III protein: strong evidence
- cg0354, thioredoxin-related protein: strong evidence
- cg0355: strong evidence
- cg0356: strong evidence
- cg0359: strong evidence
- cg0826, hypothetical protein: strong evidence
- cg0822: strong evidence
- cg0823, nitrilotriacetate monooxygenase component A: strong evidence
- cg0820, phosphoribosylaminoimidazole carboxylase catalytic subunit: strong evidence
- cg0821, hypothetical protein: strong evidence
- cg0828, hypothetical protein: strong evidence
- cg0829, hypothetical protein: strong evidence
- cg2608, folylpolyglutamate synthase: strong evidence
- cg2604: strong evidence
- cg2605, acetyltransferase: strong evidence
- cg2606, hypothetical protein: strong evidence
- ftsH (cg2984), cell-division protein (ATP-dependent Zn metallopeptidase): strong evidence
- ftsR (cg1631), hypothetical protein: strong evidence
- ftsQ (cg2367), cell division septal protein: strong evidence
- ftsZ (cg2366), cell division protein FtsZ: strong evidence
- cg2190, hypothetical protein: strong evidence
- cg2191: strong evidence
- mdh (cg2613), malate dehydrogenase: strong evidence
- cg2193: strong evidence
- cg2195: strong evidence
- cg2196, or membrane protein: strong evidence
- cg2197, hypothetical protein: strong evidence
- cg2198, methionine aminopeptidase: strong evidence
- cg2199, penicillin-binding protein, D-alanyl-D-alanine carboxypeptidase: strong evidence
- cg2043, hypothetical protein: strong evidence
- cg2040, transcriptional regulator: strong evidence
- cg2041, hypothetical protein: strong evidence
- cg2046, hypothetical protein: strong evidence
- cg2047, hypothetical protein: strong evidence
- cg2044: strong evidence
- cg2518, hypothetical protein: strong evidence
- cg2519: strong evidence
- cg2285, hippurate hydrolase: strong evidence
- hemY (cg0571), hypothetical protein: strong evidence
- cg3029, monovalent cation/H+ antiporter subunit G: strong evidence
- cg2283: strong evidence
- cg3027, monovalent cation/H+ antiporter subunit E: strong evidence
- cg3026, monovalent cation/H+ antiporter subunit D: strong evidence
- cg3025, monovalent cation/H+ antiporter subunit C: strong evidence
- cg3024, monovalent cation/H+ antiporter subunit A: strong evidence
- cg3022: strong evidence
- cg3021, hypothetical protein: strong evidence
- cg3020, hypothetical protein: strong evidence
- gntR2 (cg1935), GntR family transcriptional regulator: strong evidence
- cg2999, ferredoxin reductase: strong evidence
- gntR1 (cg2783), GntR family transcriptional regulator: strong evidence
- prfA (cg1355), peptide chain release factor 1: strong evidence
- prfB (cg0913), peptide chain release factor 2: strong evidence
- cg2994, hypothetical protein: strong evidence
- sodA (cg3237), manganese superoxide dismutase: strong evidence
- cg0310, catalase: strong evidence
- cg1966: strong evidence
- cg1418, ABC-type cobalamin/Fe3+-siderophores transport system component: strong evidence
- cg1419, Na+-dependent transporter: strong evidence
- cg1413, sugar-binding protein: strong evidence
- cg2460: strong evidence
- cg2462: strong evidence
- cg2463, hypothetical protein: strong evidence
- cg2464, hypothetical protein: strong evidence
- upp (cg0786), uracil phosphoribosyltransferase: strong evidence
- glyR (cg0527), ArsR family transcriptional regulator: strong evidence
- cg2865, phosphoribosylformylglycinamidine synthase subunit PurS: strong evidence
- cg2860, acyl-CoA thioester hydrolase: strong evidence
- cg2861: strong evidence
- cg2868, extracellular nuclease: strong evidence
- glyA (cg1133), serine hydroxymethyltransferase: strong evidence
- cg1568, sn-glycerol-3-phosphate transport system permease: strong evidence
- cg1569, sn-glycerol-3-phosphate transport system permease: strong evidence
- cg1560, excinuclease ABC subunit A: strong evidence
- cg1562, hypothetical protein: strong evidence
- cg1342, nitrate reductase delta chain: strong evidence
- cg1344, nitrate reductase 2, alpha subunit: strong evidence
- cg1345, nitrate/nitrite transporter: strong evidence
- cg1346, molybdopterin biosynthesis mog protein: strong evidence
- cg1349, CBS domain-containing protein: strong evidence
- msrA (cg3236), methionine sulfoxide reductase A: strong evidence
- cg1744, cation-transporting ATPase: strong evidence
- cg1746, hypothetical protein: strong evidence
- cg1740: strong evidence
- cg1741: strong evidence
- cg1742, hypothetical protein: strong evidence
- cg1743, hypothetical protein: strong evidence
- cg0091, D-isomer specific 2-hydroxyacid dehydrogenase: strong evidence
- rhcR (cg1308), TetR family regulatory protein: strong evidence
- cg1727: strong evidence
- adhA (cg3107), Zn-dependent alcohol dehydrogenase: strong evidence
- cg1189: strong evidence
- cg1182, hypothetical protein: strong evidence
- murB2 (cg0476), UDP-N-acetylenolpyruvoylglucosamine reductase: strong evidence
- cg1180: strong evidence
- cg1181: strong evidence
- cg1776, transaldolase: strong evidence
- cg0167, permease: strong evidence
- cg0166, repeat containing protein: strong evidence
- cg0165, ABC-2 type transporter: strong evidence
- cg0163, N-acetylglucosaminyltransferase: strong evidence
- cg0162, membrane spanning protein: strong evidence
- cg0161, or membrane protein: strong evidence
- cg0160, hypothetical protein: strong evidence
- cg0168: strong evidence
- ipsA (cg2910), LacI family transcription regulator: strong evidence
- lpd (cg0441), dihydrolipoamide dehydrogenase: strong evidence
- rpf1 (cg0936), RPF protein precursor: strong evidence
- rpf2 (cg1037), hypothetical protein: strong evidence
- cg0293, hypothetical protein: strong evidence
- cg0295, hypothetical protein: strong evidence
- cg0294, aspartate aminotransferase: strong evidence
- cg0297, hypothetical protein: strong evidence
- cg0296, DNA polymerase III subunits gamma and tau: strong evidence
- menG (cg0556), ubiquinone/menaquinone biosynthesis methyltransferase: strong evidence
- acnR (cg1738), TETR family transcriptional regulator: strong evidence
- cg0765, hypothetical protein: strong evidence
- cg0764, GntR family transcriptional regulator: strong evidence
- cg0767, hypothetical protein: strong evidence
- cg0769: strong evidence
- cg0768, ABC-type cobalamin/Fe3+-siderophores transport system, ATPase component: strong evidence
- cg1945: strong evidence
- cg0909: strong evidence
- cg0908, hypothetical protein: strong evidence
- cg0901, hypothetical protein: strong evidence
- cg0905, hypothetical protein: strong evidence
- cg0907: strong evidence
- cg0906, hypothetical protein: strong evidence
- cg2722, ankyrin repeat-containing protein: strong evidence
- cg2725: strong evidence
- cg0892, hypothetical protein: strong evidence
- cg3120: strong evidence
- cg3121, hypothetical protein: strong evidence
- cg3126, hypothetical protein: strong evidence
- cg0588, hypothetical protein: strong evidence
- cg3124, hypothetical protein: strong evidence
- cg3125: strong evidence
- cg3129: strong evidence
- cg0580, hypothetical protein: strong evidence
- cg0618, formate dehydrogenase oxidoreductase: strong evidence
- cg0349, metallo-beta-lactamase superfamily protein: strong evidence
- cg0612, 2,5-diketo-D-gluconic acid reductase: strong evidence
- cg0835, ABC-type sugar transport systems, ATPase component: strong evidence
- cg0834, ABC transporter substrate-binding protein: strong evidence
- cg0830, membrane protein: strong evidence
- cg0833: strong evidence
- htaC (cg0471), hypothetical protein: strong evidence
- htaB (cg0470), hypothetical protein: strong evidence
- cg0839, hypothetical protein: strong evidence
- cg2617, vanillate O-demethylase: strong evidence
- cg2616, vanillate O-demethylase oxygenase: strong evidence
- cg2614, TetR family regulatory protein: strong evidence
- cg2612, Rossmann fold nucleotide-binding protein: strong evidence
- cg2611, molecular chaperone DnaK: strong evidence
- cg2618, vanillate transporter VanK: strong evidence
- tyrS (cg1594), tyrosyl-tRNA synthetase: strong evidence
- cg0263, molybdate-binding protein: strong evidence
- cg3239, hypothetical protein: strong evidence
- cg3233, hypothetical protein: strong evidence
- cg3230: strong evidence
- cg2189, uroporphyrinogen III synthase/methyltransferase: strong evidence
- cg2188, Mg-chelatase subunit I: strong evidence
- cg2186, hypothetical protein: strong evidence
- cg2180: strong evidence
- cg3164: strong evidence
- cg2051, hypothetical protein: strong evidence
- cg2053: strong evidence
- cg2052: strong evidence
- rimP (cg2179), hypothetical protein: strong evidence
- cg2504, hypothetical protein: strong evidence
- cg2293: strong evidence
- cg3058, transposase: strong evidence
- cg3059, transposase: strong evidence
- cg2294, hypothetical protein: strong evidence
- cg3052, hypothetical protein: strong evidence
- rimM (cg2251), 16S rRNA-processing protein RimM: strong evidence
- cg3050, acyltransferase: strong evidence
- cg2298, myo-inositol-1(or 4)-monophosphatase: strong evidence
- cg3057: strong evidence
- cg0893, PDZ domain-containing protein: strong evidence
- cg1408: strong evidence
- cg1402, hypothetical protein: strong evidence
- cg1400: strong evidence
- cg1405, siderophore-interacting protein: strong evidence
- frr (cg2217), ribosome recycling factor: strong evidence
- cg2478: strong evidence
- cg2477: strong evidence
- cg2475: strong evidence
- cg2474, phosphatase IN N-acetylglucosamine metabolism: strong evidence
- cg2473, acyl carrier protein: strong evidence
- cg2472: strong evidence
- cg2471: strong evidence
- cg2470: strong evidence
- cg2873, prolyl oligopeptidase: strong evidence
- cg2877: strong evidence
- cg2876, adenylosuccinate lyase: strong evidence
- cg2875: strong evidence
- cg1577, hydrolase: strong evidence
- cg1573, 23S ribosomal RNA methyltransferase: strong evidence
- cg1571, ABC-type sugar transport systems, ATPase component: strong evidence
- cg1570, sn-glycerol-3-phosphate-binding protein: strong evidence
- cg1579, hypothetical protein: strong evidence
- cg1578, acyltransferase: strong evidence
- cg2987, penicillin-binding protein, D-Ala-D-Ala carboxypeptidase: strong evidence
- cg2985, hypoxanthine-guanine phosphoribosyltransferase: strong evidence
- spiA (cg1068), oxidoreductase: strong evidence
- cg2982, dihydropteroate synthase: strong evidence
- cg2981, dihydroneopterin aldolase: strong evidence
- spiE (cg1758), hypothetical protein: strong evidence
- lepA (cg2571), GTP-binding protein LepA: strong evidence
- cg1359, membrane protein, UDP-N-acetylmuramyl pentapeptide phosphotransferase/UDP-N-acetylglucosamine-1-pho: strong evidence
- cg1358, translation factor (SUA5): strong evidence
- cg1354, transcription termination factor Rho: strong evidence
- cg1353, long-chain-fatty-acid--CoA ligase: strong evidence
- glnK (cg2260), nitrogen regulatory protein PII: strong evidence
- gpmA (cg0482), phosphoglyceromutase: strong evidence
- cg1757: strong evidence
- glnA (cg2429), glutamine synthetase I: strong evidence
- cg1997, type II restriction endonuclease: strong evidence
- cg1996, modification methylase: strong evidence
- cg1992, hypothetical protein: strong evidence
- cg1998, restriction endonuclease CGLIIR protein: strong evidence
- cgtS10 (cg1083), two component sensor kinase: strong evidence
- dadA (cg3340), D-amino acid dehydrogenase (deaminating): strong evidence
- glxR (cg0350), CRP/FNR family transcriptional regulator: strong evidence
- gltB (cg0229), glutamine 2-oxoglutarate aminotransferase large SU: strong evidence
- cg2169, bifunctional riboflavin kinase/FMN adenylyltransferase: strong evidence
- fusA (cg0583), elongation factor G: strong evidence
- cg1195: strong evidence
- cg1191, hypothetical protein: strong evidence
- cg1190, hypothetical protein: strong evidence
- cg1192: strong evidence
- rsmA (cg1038), dimethyladenosine transferase: strong evidence
- rsmG (cg3428), 16S rRNA methyltransferase GidB: strong evidence
- rsmH (cg2377), S-adenosyl-methyltransferase MraW: strong evidence
- adk (cg0648), adenylate kinase: strong evidence
- rnj (cg2160), hydrolase of metallo-BETA-lactamase superfamily: strong evidence
- cg2244, 3-carboxy-cis,cis-muconate cycloisomerase: strong evidence
- cg0756, carbon starvation protein A: strong evidence
- cg0757: strong evidence
- cg0751: strong evidence
- cg0752, or membrane protein: strong evidence
- cg0021, hypothetical protein: strong evidence
- cg2247: strong evidence
- fruR (cg2118), sugar metabolism transcriptional regulator: strong evidence
- cg0753, hypothetical protein: strong evidence
- cg3130, major facilitator superfamily permease: strong evidence
- cg3132: strong evidence
- cg3135: strong evidence
- cg3136, nitroreductase: strong evidence
- cg3139: strong evidence
- icd (cg0766), isocitrate dehydrogenase: strong evidence
- cg0338, hypothetical protein: strong evidence
- cg0339, translation initiation inhibitor: strong evidence
- cg0336, penicillin-binding protein 1B: strong evidence
- cg0625, hypothetical protein: strong evidence
- cg0334, phosphohydrolase: strong evidence
- cg0335, hypothetical protein: strong evidence
- cg0802, biotin carboxylase and biotin carboxyl carrier protein: strong evidence
- cg0806, hypothetical protein: strong evidence
- cg0807, hypothetical protein: strong evidence
- cg2662, aminopeptidase: strong evidence
- cg2661, hypothetical protein: strong evidence
- cg2666, hypothetical protein: strong evidence
- cg2667, hypothetical protein: strong evidence
- zur (cg2502), ferric uptake regulation protein: strong evidence
- pheA (cg3207), prephenate dehydratase: strong evidence
- obg (cg2589), GTPase ObgE: strong evidence
- cg0246, glycosyl transferase: strong evidence
- cg0935, hypothetical protein: strong evidence
- cg0244, membrane protein: strong evidence
- cg0245, hypothetical protein: strong evidence
- cg0242: strong evidence
- cg0243: strong evidence
- cg0240, membrane protein: strong evidence
- cg0933, superfamily II DNA/RNA helicase: strong evidence
- cg3225, serine/threonine-specific protein phosphatase: strong evidence
- cg3227, L-lactate dehydrogenase: strong evidence
- cg3226, major facilitator superfamily permease: strong evidence
- cg0938: strong evidence
- cg3220, hypothetical protein: strong evidence
- cg3223, NADPH-dependent FMN reductase: strong evidence
- cg0249: strong evidence
- ppc (cg1787), phosphoenolpyruvate carboxylase: strong evidence
- ppa (cg2988), inorganic pyrophosphatase: strong evidence
- relA (cg1861), ppGpp synthetase, ppGpp pyrophosphorylase: strong evidence
- cg2068, hypothetical protein: strong evidence
- cg2069, hypothetical protein: strong evidence
- cg1671, hypothetical protein: strong evidence
- cg2066, hypothetical protein: strong evidence
- cg2067, hypothetical protein: strong evidence
- cg2060, hypothetical protein: strong evidence
- cg2061, hypothetical protein: strong evidence
- cg3049, ferredoxin/ferredoxin-NADP reductase: strong evidence
- cg2267, hypothetical protein: strong evidence
- cg3043: strong evidence
- cg3042: strong evidence
- cg3045, ABC-type amino acid transport system, component: strong evidence
- cg3044: strong evidence
- cg3046, Serine/threonine protein kinase: strong evidence
- cg2084, RNA methyltransferase: strong evidence
- cg2085, hypothetical protein: strong evidence
- mtrA (cg0862), response regulator: strong evidence
- cg2080, hypothetical protein: strong evidence
- mtrB (cg0864), Signal transduction histidine kinase: strong evidence
- cg2088, hypothetical protein: strong evidence
- cg2089, hypothetical protein: strong evidence
- brnQ (cg2537), branched-chain amino acid uptake carrier: strong evidence
- pckG (cg3169), phosphoenolpyruvate carboxykinase: strong evidence
- cg1770: strong evidence
- mptB (cg1766), hypothetical protein: strong evidence
- mptA (cg2385), hypothetical protein: strong evidence
- cg2401: strong evidence
- qsuD (cg0504), quinate/shikimate dehydrogenase: strong evidence
- phnB1 (cg3122), hypothetical protein: strong evidence
- phnB2 (cg1224), alkylphosphonate uptake operon protein PhnB: strong evidence
- cg2884: strong evidence
- cg2883, SAM-dependent methyltransferase: strong evidence
- cg2880: strong evidence
- cg1693, aminopeptidase: strong evidence
- cg1690, proteasome component: strong evidence
- cg2383, 5,10-methylenetetrahydrofolate reductase: strong evidence
- cg1694, endonuclease: strong evidence
- cg1695: strong evidence
- nnr (cg0688), hypothetical protein: strong evidence
- cg1500, N-6 adenine-specific DNA methylase: strong evidence
- cg1506, hypothetical protein: strong evidence
- cg1504: strong evidence
- cg1505, hypothetical protein: strong evidence
- cg0141: strong evidence
- cg1509, hypothetical protein: strong evidence
- cg2314, LacI family transcription regulator: strong evidence
- cg2310, glycogen debranching protein: strong evidence
- cg2311, SAM-dependent methyltransferase: strong evidence
- tig (cg2647), trigger factor: strong evidence
- cg2318, ABC-type cobalamin/Fe3+-siderophores transport system component: strong evidence
- cg0233, hypothetical protein: strong evidence
- cg1328, copper chaperone: strong evidence
- cg1322, hypothetical protein: strong evidence
- cg1326: strong evidence
- cg1327, Crp family regulatory proteins: strong evidence
- cg1325: strong evidence
- cg0982: strong evidence
- cg0237, short chain dehydrogenase: strong evidence
- cg0235, arabinosyltransferase, membrane protein: strong evidence
- cg1210: strong evidence
- cg1035, TatD related DNase: strong evidence
- cg1032, transcription regulator ArsR: strong evidence
- aspA (cg1697), aspartate ammonia-lyase: strong evidence
- cg1030, transposase: strong evidence
- cg1031: strong evidence
- aspS (cg1841), aspartyl-tRNA synthetase: strong evidence
- lrp (cg0313), leucine responsive regulator: strong evidence
- cg0104, creatinine deaminase: strong evidence
- cg0107: strong evidence
- cg0109, triacylglycerol lipase precursor: strong evidence
- cg0108: strong evidence
- glmU (cg1076), bifunctional N-acetylglucosamine-1-phosphate uridyltransferase/glucosamine-1-phosphate acetyltransferase: strong evidence
- glmS (cg2492), glucosamine--fructose-6-phosphate aminotransferase: strong evidence
- pstB (cg2843), phosphate transporter ATP-binding protein: strong evidence
- glmM (cg0675), phosphoglucosamine mutase: strong evidence
- pmt (cg1014), dolichyl-phosphate-mannose-protein mannosyltransferase: strong evidence
- cg2126: strong evidence
- acpS (cg2738), 4'-phosphopantetheinyl transferase: strong evidence
- cg4021: strong evidence
- cg4027: strong evidence
- sigA (cg2092), RNA polymerase sigma factor: strong evidence
- cg0749, tRNA/rRNA methyltransferase: strong evidence
- cg0748, cobalamin/Fe3+-siderophores transport systems, component: strong evidence
- cg0039: strong evidence
- cg0038: strong evidence
- sigH (cg0876), RNA polymerase sigma factor RpoE: strong evidence
- cg0740, membrane protein: strong evidence
- cg0747, cytidine and deoxycytidylate deaminase: strong evidence
- cosR (cg3001), hypothetical protein: strong evidence
- nlpC (cg2402), NPL/P60 family protein: strong evidence
- cysN (cg3114), Sulfate adenyltransferase subunit 1: strong evidence
- cysI (cg3118), sulfite reductase (hemoprotein): strong evidence
- cysJ (cg3119), sulfite reductase (flavoprotein): strong evidence
- cysD (cg3115), sulfate adenylyltransferase subunit 2: strong evidence
- cysY (cg3113), hypothetical protein: strong evidence
- cysZ (cg3112), permease: strong evidence
- cysS (cg2924), cysteinyl-tRNA synthetase: strong evidence
- cysR (cg0156), Crp family regulatory proteins: strong evidence
- cg3106, hypothetical protein: strong evidence
- cg3101: strong evidence
- cg3102, nucleosidase: strong evidence
- cg1524, hypothetical protein: strong evidence
- cg0327, membrane protein: strong evidence
- cg0326, monovalent cation/H+ antiporter subunit A: strong evidence
- cg0819, hypothetical protein: strong evidence
- cg0816, phosphoribosylaminoimidazole carboxylase ATPase subunit: strong evidence
- cg0815, membrane protein: strong evidence
- thrB (cg1338), homoserine kinase: strong evidence
- thrC (cg2437), threonine synthase: strong evidence
- cg0811, acetyl/propionyl CoA carboxylase subunit beta: strong evidence
- fba (cg3068), fructose-bisphosphate aldolase: strong evidence
- cg2679, hypothetical protein: strong evidence
- cg2678, ABC-type dipeptide/oligopeptide/nickel transport systems, component: strong evidence
- cg1831, transcription regulator ArsR: strong evidence
- thrS (cg1880), threonyl-tRNA synthetase: strong evidence
- cg0923, membrane protein: strong evidence
- cg0922, ABC-type cobalamin/Fe3+-siderophores transport system, component: strong evidence
- cg0921, siderophore-interacting protein: strong evidence
- cg0251, quinone oxidoreductase: strong evidence
- cg0250: strong evidence
- cg0253: strong evidence
- cg0924, ABC-type cobalamin/Fe3+-siderophores transport sys: strong evidence
- cg3210: strong evidence
- cg3211, hypothetical protein: strong evidence
- cg3212, hypothetical protein: strong evidence
- cg0928, ABC-type cobalamin/Fe3+-siderophores transport system, ATPase component: strong evidence
- cg3214: strong evidence
- cg3215, glycerophosphoryl diester phosphodiesterase: strong evidence
- xerD (cg1608), site-specific tyrosine recombinase XerD: strong evidence
- cg2748, hypothetical protein: strong evidence
- cg3075, multidrug resistance protein: strong evidence
- cg2078, hypothetical protein: strong evidence
- cg3070: strong evidence
- cg3072: strong evidence
- cg3073, thiosulfate sulfurtransferase: strong evidence
- cg2071, phage integrase (N-terminal fragment): strong evidence
- cg3078, hypothetical protein: strong evidence
- cg2076, hypothetical protein: strong evidence
- cg2213, ABC-type multidrug transport system, ATPase component: strong evidence
- cg0958, hypothetical protein: strong evidence
- cg2275, hypothetical protein: strong evidence
- cg2274, hypothetical protein: strong evidence
- cg2211, hypothetical protein: strong evidence
- purQ (cg2863), phosphoribosylformylglycinamidine synthase I: strong evidence
- cg2096, hypothetical protein: strong evidence
- cg2091, polyphosphate glucokinase: strong evidence
- cg2090, myo-inositol-1(or 4)-monophosphatase: strong evidence
- purT (cg3054), phosphoribosylglycinamide formyltransferase 2: strong evidence
- cg2099: strong evidence
- dxr (cg2208), 1-deoxy-D-xylulose 5-phosphate reductoisomerase: strong evidence
- purC (cg2874), phosphoribosylaminoimidazole-succinocarboxamide synthase: strong evidence
- purA (cg3063), adenylosuccinate synthetase: strong evidence
- purF (cg2857), amidophosphoribosyltransferase: strong evidence
- purD (cg2878), phosphoribosylamine--glycine ligase: strong evidence
- purH (cg0984), bifunctional phosphoribosylaminoimidazolecarboxamide formyltransferase/IMP cyclohydrolase: strong evidence
- purL (cg2862), phosphoribosylformylglycinamidine synthase II: strong evidence
- pheS (cg1574), phenylalanyl-tRNA synthetase subunit alpha: strong evidence
- prpD2 (cg0759), propionate catabolism protein prpD: strong evidence
- prpD1 (cg0796), propionate catabolic protein PRPD: strong evidence
- cg0247, hypothetical protein: strong evidence
- cg2418, branched-chain amino acid aminotransferase: strong evidence
- cg2411, hypothetical protein: strong evidence
- cg2412: strong evidence
- cg2417, short chain dehydrogenase: strong evidence
- cg0931: strong evidence
- cg2899, LysR family transcriptional regulator: strong evidence
- cg2895: strong evidence
- ileS (cg2359), isoleucyl-tRNA synthetase: strong evidence
- cg2891, pyruvate dehydrogenase: strong evidence
- cg2890: strong evidence
- cg1681, proline dipeptidase: strong evidence
- znR (cg2500), ArsR family transcriptional regulator: strong evidence
- cg1683, superfamily II DNA/RNA helicase: strong evidence
- cg1682, hypothetical protein: strong evidence
- cg1684, Sec-independent protein secretion pathway component: strong evidence
- cg1687: strong evidence
- cg1686, transcriptional regulator: strong evidence
- cg1511, hypothetical protein: strong evidence
- cg1510, hypothetical protein: strong evidence
- cg1512, hypothetical protein: strong evidence
- cg1514: strong evidence
- cg1517: strong evidence
- cg1519, hypothetical protein: strong evidence
- cg3221, HAD superfamily hydrolase: strong evidence
- cg0939, hypothetical protein: strong evidence
- sucC (cg2837), succinyl-CoA synthetase subunit beta: strong evidence
- sucD (cg2836), succinyl-CoA synthetase subunit alpha: strong evidence
- groS (cg0690), co-chaperonin GroES: strong evidence
- cg2308, hypothetical protein: strong evidence
- hom (cg1337), homoserine dehydrogenase: strong evidence
- cg1332, hydrolase: strong evidence
- cg1336, hypothetical protein: strong evidence
- ribBA (cg1798), bifunctional 3,4-dihydroxy-2-butanone 4-phosphate synthase/GTP cyclohydrolase II protein: strong evidence
- eno (cg1111), phosphopyruvate hydratase: strong evidence
- cg1209, hypothetical protein: strong evidence
- cg1205, hypothetical protein: strong evidence
- cg1204: strong evidence
- cg1207, ABC transporter ATPase: strong evidence
- cg1206: strong evidence
- cg1203: strong evidence
- cg1202, hypothetical protein: strong evidence
- cg1027, D-lactate dehydrogenase: strong evidence
- cg1022, transposase: strong evidence
- cobT (cg2414), nicotinate-nucleotide--dimethylbenzimidazole phosphoribosyltransferase: strong evidence
- cobU (cg2413), cobinamide kinase / cobinamide phosphate guanylyltransferase: strong evidence
- cobS (cg2415), cobalamin synthase: strong evidence
- cg0138: strong evidence
- cg0139, DeoR family regulatory protein: strong evidence
- cobB (cg0745), NAD-dependent deacetylase: strong evidence
- cg0134: strong evidence
- cg0135, hypothetical protein: strong evidence
- cg0136, hypothetical protein: strong evidence
- cg0131, oxidoreductase: strong evidence
- cg0133: strong evidence
- nrdI (cg2787), ribonucleotide reductase stimulatory protein: strong evidence
- rbfA (cg2175), ribosome-binding factor A: strong evidence
- nrdR (cg2112), transcriptional regulator NrdR: strong evidence
- cg2106, hypothetical protein: strong evidence
- orn (cg2718), oligoribonuclease: strong evidence
- cg0008, hypothetical protein: strong evidence
- hspR (cg3097), transcriptional regulator MERR family: strong evidence
- argR (cg1585), arginine repressor ArgR: strong evidence
- argS (cg1333), arginyl-tRNA synthetase: strong evidence
- cg0004, DNA polymerase III subunit beta: strong evidence
- cg0006, hypothetical protein: strong evidence
- cg0007, DNA gyrase subunit B: strong evidence
- argH (cg1588), argininosuccinate lyase: strong evidence
- argJ (cg1581), bifunctional ornithine acetyltransferase/N-acetylglutamate synthase: strong evidence
- carB (cg1813), carbamoyl phosphate synthase large subunit: strong evidence
- argB (cg1582), acetylglutamate kinase: strong evidence
- carA (cg1814), carbamoyl phosphate synthase small subunit: strong evidence
- argD (cg1583), acetylornithine aminotransferase: strong evidence
- argF (cg1584), ornithine carbamoyltransferase: strong evidence
- argG (cg1586), argininosuccinate synthase: strong evidence
- cg0790, flavoprotein disulfide reductase: strong evidence
- cg0791, pyruvate carboxylase: strong evidence
- cg0792, thioredoxin domain-containing protein: strong evidence
- cg0793, hypothetical protein: strong evidence
- cg0794, cobalamin synthesis protein/P47K: strong evidence
- cg0795, FAD-dependent pyridine nucleotide-disulphide oxidoreductase: strong evidence
- cg1011: strong evidence
- hisF (cg2297), imidazole glycerol phosphate synthase subunit HisF: strong evidence
- coaE (cg1538), dephospho-CoA kinase: strong evidence
- cop1 (cg3182), trehalose corynomycolyl transferase: strong evidence
- ilvD (cg1432), dihydroxy-acid dehydratase: strong evidence
- citB (cg0090), two-component response regulator CitB: strong evidence
- uriR (cg1547), LacI family transcriptional regulator: strong evidence
- cg1015: strong evidence
- cg0316: strong evidence
- cg0646, IclR family transcriptional regulator: strong evidence
- coaA (cg1132), pantothenate kinase: strong evidence
- cg3117: strong evidence
- cg3116, phosphoadenosine-phosphosulfate reductase: strong evidence
- cg0486, ABC transporter: strong evidence
- cg0487, hypothetical protein: strong evidence
- cg0480, long-chain-fatty-acid--CoA ligase: strong evidence
- cg0489: strong evidence
- mrx1 (cg0964), hypothetical protein: strong evidence
- smpB (cg0916), SsrA-binding protein: strong evidence
- serS (cg3201), seryl-tRNA synthetase: strong evidence
- pnp (cg2166), polynucleotide phosphorylase: strong evidence
- cg0861, thymidylate kinase: strong evidence
- cg0866, hypothetical protein: strong evidence
- cg0867, ribosome-associated protein Y (PSrp-1): strong evidence
- cg2648, transcription regulator ArsR: strong evidence
- serA (cg1451), D-3-phosphoglycerate dehydrogenase: strong evidence
- butA (cg2958), L-2,3-butanediol dehydrogenase/acetoin reductase: strong evidence
- cg3204, hypothetical protein: strong evidence
- cg3203, hypothetical protein: strong evidence
- cg2262, Signal recognition particle GTPase: strong evidence
- copO (cg3287), multicopper oxidase: strong evidence
- cg3209, metal-dependent membrane protease: strong evidence
- cg3208: strong evidence
- alaS (cg1838), alanyl-tRNA synthetase: strong evidence
- cg0264: strong evidence
- ppx1 (cg0488), exopolyphosphatase: strong evidence
- sigE (cg1271), RNA polymerase sigma factor SigE: strong evidence
- prs (cg1075), ribose-phosphate pyrophosphokinase: strong evidence
- sigD (cg0696), RNA polymerase sigma factor SigD: strong evidence
- cg3067, hypothetical protein: strong evidence
- cg3066, hypothetical protein: strong evidence
- cg3065: strong evidence
- cg3069: strong evidence
- cg2081, ribonuclease D protein: strong evidence
- cg2799, hypothetical protein: strong evidence
